Regulon: GabR regulon
Species: Burkholderia cepacia AMMD
Database: RegPrecise 3
Biological process: Gamma-aminobutyrate utilization
Effector: Gamma-aminobutyric acid
Regulator family: GntR/MocR
Regulator locus tag: Bamb_4710, Bamb_3295
Regulog: GabR - Burkholderia
Regulator type: Transcription factor
Size: 6 genes in 2 operons
Method: comparative genomics reconstruction; positions are relative to the first gene's start codon

Regulated operons:
Operon gbtA-gbtD-gbtB-gbtC
  Site: GTGGTCC-(16)-ATGGTTC-(9)-GGACCGT at -107 (score 11.1)
  gbtA (Bamb_3296): Predicted gamma-aminobutyrate ABC transporter, ATP-binding component
  gbtD (Bamb_3297): Predicted gamma-aminobutyrate ABC transporter, periplasmic binding protein
  gbtB (Bamb_3298): Predicted gamma-aminobutyrate ABC transporter, permease component
  gbtC (Bamb_3299): Predicted gamma-aminobutyrate ABC transporter, permease component
Operon gabT-gabD
  Site: TTGGCTC-(16)-ATGGCTC-(9)-GAGCCAA at -66 (score 11.9)
  gabT (Bamb_4711): Gamma-aminobutyrate:alpha-ketoglutarate aminotransferase (EC 2.6.1.19)
  gabD (Bamb_4712): Succinate-semialdehyde dehydrogenase [NADP+] (EC 1.2.1.16)
